Pathway figure: Novel Therapeutic Approaches for Alzheimer’s Disease: An Updated Review
Paper: Novel Therapeutic Approaches for Alzheimer’s Disease: An Updated Review. Tien-Wei Yu, et al. Int J Mol Sci. 2021 Aug;22(15):8208. PMC8348485, F2

Caption: NMDAR signaling pathway. Created with BioRender.com. NMDAR—N-methyl-D-aspartate receptor, DAAO—D-amino acid oxidase. The sharo arrow means activation of the chemical reaction. The blunt head arrow means inhibition of the chemical reaction.
